MNXR146789: 3-Mercaptopyruvate:Cyanide Sulfurtransferase

Reaction: thiosulfate (MNXM1094289) + pyruvate (MNXM23) = 2-oxo-3-sulfanylpropanoate (MNXM1214) + H(+) (MNXM1) + sulfite (MNXM726339)
Mass and charge balanced.
Compounds:
- thiosulfate (MNXM1094289; chebi:33542), HO3S2, charge -1, SMILES [H]SS(=O)(=O)[O-]
- pyruvate (MNXM23; chebi:15361), C3H3O3, charge -1, SMILES CC(=O)C(=O)[O-]
- 2-oxo-3-sulfanylpropanoate (MNXM1214; chebi:57678), C3H3O3S, charge -1, SMILES O=C([O-])C(=O)CS
- H(+) (MNXM1; mnx:PROTON), H, charge 1, SMILES [H+]
- sulfite (MNXM726339; chebi:17359), O3S, charge -2, SMILES O=S([O-])[O-]
EC numbers: 2.8.1.2 (3-mercaptopyruvate sulfurtransferase)

The same reaction in each source database:
- BiGG HMR_6515 (3-Mercaptopyruvate:Cyanide Sulfurtransferase): Pyruvate + Thiosulfate = Mercaptopyruvate + Sulfite
- BiGG r0595 (3-Mercaptopyruvate:cyanide sulfurtransferase Cysteine metabolism): Pyruvate + Hydroxidodioxidosulfidosulfate(1-) = H+ + Mercaptopyruvate + Sulfite
- ModelSEED rxn02229 (3-Mercaptopyruvate:cyanide sulfurtransferase; R03105): Sulfite + Mercaptopyruvate = Pyruvate + H2S2O3
- VMH HMR_6515: Sulfite + 3-mercaptopyruvate => Pyruvate + thiosulfate(2-)
- VMH r0595: h + Sulfite + 3-mercaptopyruvate => Pyruvate + hydroxidodioxidosulfidosulfate(1-)
